3-Methoxyanthranilate (cpd03462) in ModelSEED biochemistry

formula C8H8NO3, charge -1, mass 166.0; SMILES COc1cccc(C(=O)[O-])c1N; InChIKey SXOPCLUOUFQBJV-UHFFFAOYSA-M

Synonyms: 3-Methoxyanthranilic acid

KEGG C05831

Formed in:
- 3-Hydroxyanthranilate + Activated methyl group <=> 3-Methoxyanthranilate (rxn06213, EC 2.1.1.-)
- S-Adenosyl-L-methionine + 3-Hydroxyanthranilate <=> S-Adenosyl-homocysteine + H+ + 3-Methoxyanthranilate (rxn39351)